MNXR143162: H8 mannosyltransferase, endoplasmic reticulum

Reaction: Dolichol phosphate, human uterine homolog (MNXM1107956) + 10 M LPAREN em RPAREN 3gacpail hs (MNXM147142) = Dolichyl phosphate D-mannose (MNXM2667) + 10 Glycophosphatidylinositol (GPI) anchor precursor (3-(phosphoethanolaminyl-mannosyl)-glucosaminyl-acylphosphatidylinositol) (H8) (MNXM6282)
Not balanced or not checked.

The same reaction in each source database:
- BiGG H8MTer_U (H8 mannosyltransferase, endoplasmic reticulum): H+ + 0.1 Dolichol phosphate, human uterine homolog + M LPAREN em RPAREN 3gacpail hs r = 0.1 Dolichyl phosphate D-mannose, human uterine homolog + Glycophosphatidylinositol (GPI) anchor precursor (3-(phosphoethanolaminyl-mannosyl)-glucosaminyl-acylphosphatidylinositol) (H8)
